Possible Homo sapiens genes, matched automatically to the figure's text: ICOS, PECAM1, FMN1

Caption: Differentiation pathways of inducible T‐cell co‐stimulator‐positive (ICOS+) and ICOS− recent thymic emigrant (RTE) regulatory T (Treg)/responder T (Tresp) cells during renal replacement therapy. The privileged differentiation pathway (red arrows) of ICOS+ and ICOS− RTE Treg/Tresp cells into ICOS+ and ICOS− CD31− memory Treg/Tresp cells is shown for end‐stage renal disease (ESRD) patients (a), dialysis patients (b) and patients who underwent kidney transplantation < 2 years (c) or > 2 years (d) previously. Decreasing percentages of CD31+ memory T cells propose an increased differentiation via this subset, whereas increasing percentages of mature naive (MN) T cells propose an increased differentiation via MNs. Changes in the ratios of ICOS+ Treg to ICOS+ Tresp cells or ICOS− Treg to ICOS− Tresp cells are marked by (). Over the period from ESRD to long‐term transplantation, the increased differentiation of ICOS+ RTE Treg cells ceases, whereas that of ICOS+ Tresp cells is maintained, changing the ratio of ICOS+ Treg to ICOS+ Tresp cells in favour of ICOS+ Tresp cells. In addition, the differentiation of ICOS− RTE Treg cells via ICOS− CD31+ memory Treg cells cannot be maintained over time and switches to a differentiation via ICOS− MN Treg cells. Consequently, as ICOS− RTE Tresp cells maintain their differentiation via ICOS− MN Tresp cells over the period from ESRD to long‐term transplantation, the ratio of ICOS− Treg cells to ICOS− Tresp cells is changed in favour of ICOS− Tresp cells.
Paper: End‐stage renal disease, dialysis, kidney transplantation and their impact on CD4+ T‐cell differentiation. Matthias Schaier, et al. Immunology. 2018 Oct;155(2):211-224. PMC6142287, F6
Pathway figure: Differentiation pathways of inducible T‐cell co‐stimulator‐positive (ICOS+) and ICOS− recent thymic emigrant (RTE) regulatory T (Treg)/responder T (Tresp) cells during renal replacement therapy
